KIT signaling pathways
FUNCTIONAL DEREGULATION OF KIT: LINK TO MAST CELL PROLIFERATIVE DISEASES AND OTHER NEOPLASMS. Glenn Cruse, et al. Immunol Allergy Clin North Am. ;34(2):219-237. PMC3994404, F2

KIT signaling pathways. KIT signaling occurs through several pathways. Phosphorylation of the juxta-membrane Tyr residues recruits Src family kinases (SFKs), in particular Lyn, initiating PI3K signaling and the phosphorylation of other signaling and adaptor proteins. These events most likely occur within lipid rafts where the PI3K substrate, PI(4,5)P2, is converted to PI(3,4,5)P3, a signaling lipid that contributes to the activation of other enzymes. Adaptor proteins (NTAL and Grb2) are phosphorylated by the receptor or by Src kinases and recruit other signaling proteins, forming signaling complexes. PLCγ1, for example is recruited by the adaptor protein NTAL to lipid rafts, activated by phosphorylation and by PI(3,4,5)P3, cleaving PI(3,4)P2 to form IP3, which induces the release of Ca2+ from intracellular stores; and DAG, together with Ca2+ activates PKC. Tyr residues within the kinase insert domain of KIT interact with PI3K and Grb2, leading to the activation of the Ras/Raf/MAPK pathway. Another pathway critical for KIT mediated proliferation, particularly in gain-of-function KIT mutants, is the activation of the transcription factors STAT1/3/5 (signal transducers and activators of transcription). Janus kinase (JAK) is phosphorylated after KIT activation, and in turn phosphorylates STAT allowing its translocation to the nucleus, where it exerts its function. Inhibitory pathways of KIT also regulate responsiveness to SCF. The juxtamembrane Tyr residues of KIT can recruit the phosphatases, SHP1, SHP2 and SHIP1, which may contribute to negative regulation of KIT signaling. In addition, recruitment of the ubiquitin E3 ligase, c-Cbl, via the dimeric adaptor protein APS, may be a critical determinant for ubiquitination and degradation of KIT. Both Tyr 936 and Tyr 570 appear to regulate the recruitment of c-Cbl and binding of APS. APS exists as a dimer and thus may require two simultaneously phosphorylated KIT residues to recruit c-Cbl. For simplification, only one extracellular domain of KIT is represented and bound ligand is not depicted.

Possible Homo sapiens genes, matched automatically to the figure's text: KIT, BTK, GRB2, PLCG1, GRB7, SOCS1, STAT1, STAT3
